Kinase: IRAK1 (interleukin 1 receptor associated kinase 1)
Species: Homo sapiens
Database: PhosphoSitePlus kinase-substrate dataset
Notation: residue and position, then seven residues on each side, with modifiable residues in lower case

Substrates (4):
- IRAK1 (interleukin 1 receptor associated kinase 1): T387 RtQTVRGtLAYLPEE in Pkinase (in vitro); T209 LCEISRGtHNFSEEL (in vitro)
- PELI1 (pellino E3 ubiquitin protein ligase 1): T80 DQHsIsYtLsRAQtV in Pellino (in vitro); S78 NKDQHsIsYtLsRAQ in Pellino (in vitro); T86 YtLsRAQtVVVEYTH in Pellino (in vitro); T288 QCPVGFNtLAFPsMk in Pellino (in vitro); T127 GSQSNsDtQSVQSTI in Pellino (in vitro); S293 FNtLAFPsMkRkDVV in Pellino (in vitro); S125 VPGSQSNsDtQSVQS in Pellino (in vitro); S76 IsNKDQHsIsYtLsR in Pellino (in vitro); S82 HsIsYtLsRAQtVVV in Pellino (in vitro); S70 PQAAKAIsNKDQHsI in Pellino (in vitro)
- PELI2 (pellino E3 ubiquitin protein ligase family member 2): T290 QCPVGLNtLAFPsIN in Pellino (in vivo)
- STAT3 (signal transducer and activator of transcription 3): S727 NtIDLPMsPrTLDSL (in vitro)
